Candidate Homo sapiens genes, from OCR of the figure and alias matching: INS, IGF1, FGF21, MTOR

Caption: Interplay between nutrient-sensing pathways potentially affecting health span. A complex crosstalk exists between nutrient and energy-sensing pathways in mammals. Caloric restriction (CR), that is a 25–30% reduction of caloric intake without malnutrition, as well as other dietary restriction (DR) interventions such as protein restriction (PR) or low protein/carbohydrate diets represent conditions that downregulate the insulin-like growth factor 1 (IGF1) mediated pathway. A reduced signaling of this pathway leads to a decrease of AKT, which causes the inhibition of mammalian target of rapamycin (mTOR) and activation of forkhead box O transcription factor (FOXO) which, in turn, suppresses mTOR. Reciprocal modulation of mTOR and FOXO induced by CR correlates with reduced global protein synthesis and decreased cell growth and proliferation. In PR conditions, low levels of essential dietary amino acids, particularly of methionine, stimulates the expression of fibroblast growth factor 21 (FGF21), a main inhibitor of IGF1 signaling. Through these mechanisms, DR orchestrates a program of genes involved in protein homeostasis and stress resistance that positively affects health span. Under conditions of CR, increased cellular AMP/ATP and NAD+/NADH ratios cause activation of AMP-activated protein kinase (AMPK) and sirtuins (SIRTs), respectively. AMPK, a critical cellular energy sensor, inhibits mTOR and contributes to stimulate SIRTs, including SIRT1 and SIRT3. In turn SIRTs, through a positive loop, further favor activation of AMPK itself. Both AMPK and SIRTs activate FOXO and peroxisome proliferator-activated receptor gamma coactivator 1α (PGC1α) through phosphorylation and deacetylation, respectively. PGC1α coactivates FOXO thus favoring the expression of key antioxidant enzymes as well as pathways involved in autophagy and mitophagy. Moreover, PGC1α induces the transcription of many important genes involved in mitochondrial biogenesis, complete fatty acid oxidation and stress resistance pathways. Therefore AMPK, SIRTs, FOXO and PGC1α can engage in a positive feedback loop, thus connecting these sensors into a unified response which may improve health span. This simplified model does not account for macronutrient-specific responses or tissue-specific nutrient detection and it does not distinguish between different tissues when summarizing downstream signaling effects.
Paper: Nutrients and Pathways that Regulate Health Span and Life Span. Carla Pignatti, et al. Geriatrics (Basel). 2020 Dec;5(4):95. PMC7709628, F1
Pathway figure: Interplay between nutrient-sensing pathways potentially affecting health span
